Signalling family: CDH signalling
Organism: Mus musculus
Source: CellChatDB v2

Ligand -> receptor pairs (+ joins subunits):
1. Cdh15 -> Cdh15 (cell-cell contact; KEGG: mmu04514)
2. Cdh4 -> Cdh4 (cell-cell contact; KEGG: mmu04514)
3. Cdh2 -> Cdh2 (cell-cell contact; KEGG: mmu04514)
4. Cdh1 -> Cdh1 (cell-cell contact; KEGG: mmu04514)
5. Cdh3 -> Cdh3 (cell-cell contact; KEGG: hsa04514)
6. Cdh12 -> Itga1+Itgb1 (cell-cell contact; PMID 34385456)

Ligand-side genes: Cdh1 (Cadherin-1); Cdh12 (Cadherin-12); Cdh15 (Cadherin-15); Cdh2 (Cadherin-2); Cdh3 (Cadherin-3); Cdh4 (Cadherin-4)
Receptor genes: Cdh1 (Cadherin-1); Cdh15 (Cadherin-15); Cdh2 (Cadherin-2); Cdh3 (Cadherin-3); Cdh4 (Cadherin-4); Itga1 (Integrin alpha-1); Itgb1 (Integrin beta-1)